8-hydroxyoctanoic acid
Homo sapiens, Comparative Toxicogenomics Database, MeSH C083377

Interactions in context:
- ADH5 protein results in increased oxidation of 8-hydroxyoctanoic acid (PMID 19428350)
